ANKRD36 (Homo sapiens): relations recorded in Comparative Toxicogenomics Database
Pathway Commons computed the links between genes from records about chemicals. Many just mean that two genes share a chemical or a treatment in the cited papers.

ANKRD36 has its state changed by AQP7 [PMID 11972053, 32406909]; AQP9 [PMID 11972053, 19341753, 32406909]; AS3MT [PMID 28537708, 32406909]; CTSL [PMID 23968587, 32406909]; GSTO1 [PMID 16930657, 32406909]; PNP [PMID 12928150, 19248796, 32406909]; SLCO1B1 [PMID 16479312, 32406909].
ANKRD36 is affected by (-)-epigallocatechin 3-gallate [PMID 22079256]; 5-fluorouracil [PMID 16510598]; acrylamide [PMID 32763439]; all-trans-retinoic acid [PMID 33167477]; aristolochic acid A [PMID 33212167]; arsenite(3-) [PMID 32406909]; benzo[a]pyrene [PMID 27901495]; benzo[a]pyrene diol epoxide I [PMID 26238291]; bis(2-ethylhexyl) phthalate [PMID 31163220]; coumarin [PMID 35688186]; diuron [PMID 35967413]; methyl methanesulfonate [PMID 23649840]; potassium chromate [PMID 22079256]; silicon dioxide [PMID 25895662]; valproic acid [PMID 23179753, 27188386].
ANKRD36 is in a complex with G3BP1.